# Globoside NeuAc(a2-6)-MSGG (d18:0)

SwissLipids class SLM:000758196.
Synonyms: alpha-NeuAc-(2->6)-(alpha-NeuAc-(2->3))-beta-D-Gal-(1->3)-beta-D-GalNAc-(1->3)-alpha-D-Gal-(1->4)-beta-D-Gal-(1->4)-beta-D-Glc-(1<->1')-N-acylsphinganine
Parent class: Globoside NeuAc(a2-6)-MSGG
Formula: C73H123N4O44R
SMILES: [C@H]([C@@H](CCCCCCCCCCCCCCC)O)(NC(=O)*)CO[C@@H]1O[C@@H]([C@@H](O[C@@H]2O[C@@H]([C@H](O[C@@H]3[C@@H]([C@@H](O[C@H]4[C@@H]([C@H]([C@H]([C@H](O4)CO)O)O[C@H]5[C@@H]([C@@H](O[C@]6(O[C@@]([C@@H]([C@H](C6)O)NC(C)=O)([H])[C@@H]([C@@H](CO)O)O)C([O-])=O)[C@H]([C@@H](CO[C@]7(O[C@@]([C@@H]([C@H](C7)O)NC(C)=O)([H])[C@@H]([C@@H](CO)O)O)C([O-])=O)O5)O)O)NC(C)=O)[C@H]([C@@H](CO)O3)O)O)[C@@H]([C@H]2O)O)CO)[C@@H]([C@H]1O)O)CO
ChEBI: CHEBI:140792
Lipid structures in the class: 85